Organism: Ralstonia pickettii (strain 12J)

Sub-pathway: D-alanine from L-alanine
Step 1 of 1: Alanine racemase, gene alr (Rpic_1244), UniProt B2UAX2, EC 5.1.1.1
  L-alanine = D-alanine [RHEA:20249]
  Cofactors: pyridoxal 5'-phosphate
  Function: Catalyzes the interconversion of L-alanine and D-alanine. May also act on other amino acids.
  Evidence for the pathway: by sequence model

Pathway: D-alanine biosynthesis (amino-acid biosynthesis) in Ralstonia pickettii (strain 12J).
